Argininosuccinate lyase (gene ARGH, UniProt B9EAN2, HMDBP12544); also called ASAL, Arginosuccinase

Organism: Macrococcoides caseolyticum JCSC5402
EC: 4.3.2.1
Domains: Lyase_1 (PF00206), ASL_C2 (PF14698)

Reactions
reaction R01086 (experimental data)

Associated metabolites
Carbamoyl

Pathways
Alanine, aspartate and glutamate metabolism (map00250); Arginine biosynthesis (map00220); Biosynthesis of amino acids (map01230); Biosynthesis of secondary metabolites (map01110); L-arginine biosynthesis

Gene Ontology
Biological process: arginine biosynthetic process via ornithine
Cellular component: cytoplasm
Molecular function: argininosuccinate lyase activity

References
PMID 19074389